Target: GALK1
Organism: Homo sapiens
Identifier: P51570
Protein name: Galactokinase

Regulation collected from pathway and interaction resources:
1. FOXP3 (Forkhead box protein P3) regulates transcription of GALK1 [HTRIdb; PMID 20554955]

Intercellular roles and location: intracellular